1-Hexadecanoyl-2-(9Z-octadecenoyl)-sn-glycero-3-phospho-1'-myo- inositol (cpd09697) in ModelSEED biochemistry

formula C43H80O13P, charge -1, mass 835.0; SMILES CCCCCCCC/C=C\CCCCCCCC(=O)O[C@H](COC(=O)CCCCCCCCCCCCCCC)COP(=O)([O-])O[C@@H]1[C@H](O)[C@H](O)[C@@H](O)[C@H](O)[C@H]1O; InChIKey PDLAMJKMOKWLAJ-KTBSNPQYSA-M

Synonyms: (2R)-3-(hexadecanoyloxy)-2-[(9Z)-octadec-9-enoyloxy]propyl (1S,2R,3R,4S,5S,6R)-2,3,4,5,6-pentahydroxycyclohexyl phosphate; 1-16:0-2-18:1-phosphatidylinositol; 1-Hexadecanoyl-2-(9Z-octadecenoyl)-sn-glycero-3-phospho-1'-myo-inositol; 1-hexadecanoyl-2-(9Z-octadecenoyl)-sn-glycero-3-phospho-(1'-myo-inositol); 1-hexadecanoyl-2-(9Z-octadecenoyl)-sn-glycero-3-phospho-(1D-myo-inositol); 1-palmitoyl-2-oleoyl-GPI; 1-palmitoyl-2-oleoyl-GPI (16:0/18:1); 16:0-18:1-PI

KEGG C13888; MetaCyc CPD-8320; ChEBI 72837

Formed in:
- H2O [inside] + ATP [inside] + 1-Hexadecanoyl-2-(9Z-octadecenoyl)-sn-glycero-3-phospho-1'-myo- inositol [inside] => ADP [inside] + Phosphate [inside] + H+ [inside] + 1-Hexadecanoyl-2-(9Z-octadecenoyl)-sn-glycero-3-phospho-1'-myo- inositol [outside] (rxn18257, EC 3.6.3.1)
- Oleoyl-CoA + 1-16:0-2-lysophosphatidylinositol <=> CoA + 1-Hexadecanoyl-2-(9Z-octadecenoyl)-sn-glycero-3-phospho-1'-myo- inositol (rxn50436)
Consumed in:
- H2O + 1-Hexadecanoyl-2-(9Z-octadecenoyl)-sn-glycero-3-phospho-1'-myo- inositol => H+ + Oleate + 1-16:0-2-lysophosphatidylinositol (rxn51935)